Heme Synthesis by Mitochondrial Homeostasis Proteins
Regulation of Heme Synthesis by Mitochondrial Homeostasis Proteins. Yvette Y. Yien, et al. Front Cell Dev Biol. 2022;10:895521. PMC9272004, F2

Overview of heme synthesis. Heme synthesis requires the activity of its pathway enzymes (indicated in red ovals). The activities of these enzymes are regulated by interaction with mitochondrial homeostasis proteins such as CLPX and ABCB10. Heme synthesis is also regulated by transport proteins such as TMEM14C, and transport of iron via the MFRN proteins. Many transporters of heme intermediates have yet to be identified. Pharmacological inhibitors of heme synthesis enzymes such as itaconyl-CoA (inhibitor of ALAS (63, 153)), succinylacetone (inhibitor of PBGS/ALAD ()) and acifluorfen (inhibitor of PPOX (; )) are powerful tools to probe the regulatory mechanisms of the heme synthesis pathway.

Automatic matches of the figure's words to Homo sapiens gene names (unchecked): SLC25A38, HMBS, CLPX, UROS, UROD, TMEM14C, ABCB6, CPOX, PPOX, FECH, ABCB10
Automatic matches of the figure's words to Mus musculus gene names (unchecked): Slc25a38, Hmbs, Clpx, Uros, Urod, Tmem14c, Abcb6, Cpox, Ppox, Fech, Abcb10
